TMEM55B (Type 1 phosphatidylinositol 4,5-bisphosphate 4-phosphatase, Q86T03), Homo sapiens

Lipid metabolism enzyme curated in SwissLipids (SLP:000000850). Curated reactions: 1.

- H2O + 1,2-diacyl-sn-glycero-3-phospho-1D-myo-inositol-4,5-bisphosphate => 1,2-diacyl-sn-glycero-3-phospho-1D-myo-inositol-5-phosphate + phosphate [RHEA:25675]